Regulon: YhgD regulon
Organism: Bacillus subtilis subsp. subtilis str. 168
Source: RegPrecise 3
Regulator type: Transcription factor
Size: 2 genes in 1 operons
Method: comparative genomics reconstruction; positions are relative to the first gene's start codon
Regulator family: TetR
Regulator locus tag: BSU10150
Regulog: YhgD - Bacillales

Regulated operons:
- yhgD-yhgE. Site: TGACTAAAATGTTCAAACGGTCA at -40 (score 6). Genes: yhgD (BSU10150): Transcriptional regulator, TetR family; yhgE (BSU10160): Predicted membrane protein.
